Pathway figure: Proposed model for the repressive actions of KLF9 and KLF13 on cAMP-dependent neurite-outgrowth
Paper: Krüppel-Like Factors 9 and 13 Block Axon Growth by Transcriptional Repression of Key Components of the cAMP Signaling Pathway. José Ávila-Mendoza, et al. Front Mol Neurosci. 2020;13:602638. PMC7689098, F9
Text mining of the figure suggests these Homo sapiens genes: RAP1A, RAF1, KLF9, KLF13, CALM3

Caption: Proposed model for the repressive actions of KLF9 and KLF13 on cAMP-dependent neurite-outgrowth. Neurite-outgrowth is promoted by activation of the cAMP signaling pathway. Experimentally, we used forskolin to activate adenylate cyclase (AC) and 3-isobutyl-1-methylxanthine (IBMX) to inhibit phosphodiesterase. KLF9 and/or KLF13 repress the expression of several genes of the cAMP signaling pathway. Shown in the figure are the proteins that would be affected by KLF9 and KLF13 gene repression. Adenylate cyclase 6 (ADCY6), calmodulin 3 (CALM3), protein kinase A alpha subunit (PRKACA) and Rap guanine nucleotide exchange factor 3 (also known as EPAC1). CNGC: cyclic nucleotide gated channel; CaM: calmodulin; CaMKs: calmodulin-dependent kinases; PKA: protein kinase A; RAP1A: Ras-related protein 1a; RAF1: v-raf-leukemia viral oncogene 1; MEK: mitogen-activated protein kinase kinase; ERK1/2: extracellular signal-regulated kinases 1 and 2; CREB: cAMP response element-binding protein; CBP: CREB-binding protein; +p: phosphorylation.
